Factor-X (cpd27050) in ModelSEED biochemistry

Synonyms: Stuart-Prower factor; a factor X; thrombokinase

MetaCyc Factor-X

Consumed in:
- Factor-X <=> Factor-Xa (rxn18090, EC 3.4.21.22)
- H2O + Factor-X <=> Factor-Xa (rxn18123, EC 3.4.21.21, 3.4.21.22)